IMP biosynthesis via de novo pathway in Herminiimonas arsenicoxydans

Class: Purine metabolism

Sub-pathway: 5-formamido-1-(5-phospho-D-ribosyl)imidazole-4-carboxamide from 5-amino-1-(5-phospho-D-ribosyl)imidazole-4-carboxamide (10-formyl THF route)
Step 1 of 1: Bifunctional purine biosynthesis protein PurH, gene purH (HEAR0255), UniProt A4G1U6, EC 2.1.2.3, 3.5.4.10
  (6R)-10-formyltetrahydrofolate + 5-amino-1-(5-phospho-beta-D-ribosyl)imidazole-4-carboxamide = 5-formamido-1-(5-phospho-D-ribosyl)imidazole-4-carboxamide + (6S)-5,6,7,8-tetrahydrofolate [RHEA:22192]
  IMP + H2O = 5-formamido-1-(5-phospho-D-ribosyl)imidazole-4-carboxamide [RHEA:18445]
  Evidence for the pathway: by sequence model

Sub-pathway: IMP from 5-formamido-1-(5-phospho-D-ribosyl)imidazole-4-carboxamide
Step 1 of 1: Bifunctional purine biosynthesis protein PurH, gene purH (HEAR0255), UniProt A4G1U6, EC 2.1.2.3, 3.5.4.10
  (6R)-10-formyltetrahydrofolate + 5-amino-1-(5-phospho-beta-D-ribosyl)imidazole-4-carboxamide = 5-formamido-1-(5-phospho-D-ribosyl)imidazole-4-carboxamide + (6S)-5,6,7,8-tetrahydrofolate [RHEA:22192]
  IMP + H2O = 5-formamido-1-(5-phospho-D-ribosyl)imidazole-4-carboxamide [RHEA:18445]
  Evidence for the pathway: by sequence model

Sub-pathway: N(2)-formyl-N(1)-(5-phospho-D-ribosyl)glycinamide from N(1)-(5-phospho-D-ribosyl)glycinamide (formate route)
Step 1 of 1: Formate-dependent phosphoribosylglycinamide formyltransferase, gene purT (HEAR1388), UniProt A4G4X3, EC 6.3.1.21
  N(1)-(5-phospho-beta-D-ribosyl)glycinamide + formate + ATP => N(2)-formyl-N(1)-(5-phospho-beta-D-ribosyl)glycinamide + ADP + phosphate + H(+) [RHEA:24829]
  Function: Involved in the de novo purine biosynthesis. Catalyzes the transfer of formate to 5-phospho-ribosyl-glycinamide (GAR), producing 5-phospho-ribosyl-N-formylglycinamide (FGAR). Formate is provided by PurU via hydrolysis of 10-formyl-tetrahydrofolate.
  Evidence for the pathway: by sequence model
